probable ATP-binding/permease fusion ABC transporter (PA3228)

Organism: Pseudomonas aeruginosa PAO1
Location: Cytoplasmic Membrane
General function: transmembrane transport, transport
Specific function: ATPase activity, ATPase activity, coupled to transmembrane movement of substances, ATP binding

Gene Ontology
Component: integral component of membrane
Function: ATPase activity; ATPase activity, coupled to transmembrane movement of substances; ATP binding
Process: transmembrane transport; transport